GIT1 (G protein-coupled receptor kinase interacting ArfGAP 1)
Signalling relations curated in SPIKE. Organism: Homo sapiens.

- Interacts with: MAN2A2 (IP) [PMID 16169070]; ENTR1 (IP) [PMID 16169070]; PMF1 (IP) [PMID 16169070]; LAMTOR5 (IP) [PMID 16169070]; C8orf33 (Y2H) [PMID 16169070, 17145710]; HMOX2 (IP) [PMID 16169070]; WDR33 (IP) [PMID 16169070]; EEA1 [PMID 15383276]; PPFIA1 (IP) [PMID 16713569]; RGS2 (IP) [PMID 16169070]; ITGB3BP (Y2H) [PMID 17145710]; PXN (IP) [PMID 16628223, 16713569]; PTK2 (IP) [PMID 16713569]; GRK2 (IP) [PMID 18369319]; SRRT (Y2H) [PMID 16169070]; BARD1 (IP) [PMID 15383276, 16713569]; PLCG1 [PMID 14523024]; LRIF1 (Y2H) [PMID 15383276]; CEP126 (Y2H) [PMID 17145710]; ARHGEF7 (IP) [PMID 16628223]; PFDN1 (IP) [PMID 16169070]; CFAP263 (Y2H) [PMID 17145710]; GIT2 (IP) [PMID 16628223]; HTT (IP) [PMID 15383276, 16713569]; TRIB3 (IP) [PMID 16169070]
- Interacts with: TERF1 (IP) [PMID 16169070]; TGFB1I1 (IP) [PMID 16713569]; PAK1 (IP) [PMID 16628223]; PAK2 (Y2H) [PMID 17145710, 17353931]; SCRIB (IP) [PMID 15975580]; CHD3 (IP) [PMID 15383276, 16713569]; TXNDC9 (IP) [PMID 16169070]; EIF6 (IP) [PMID 16169070]; DDX24 (IP) [PMID 16169070]